1,3-Propanediamine (cpd00726) in ModelSEED biochemistry

formula C3H12N2, charge 2, mass 76.0; SMILES [NH3+]CCC[NH3+]; InChIKey XFNJVJPLKCPIBV-UHFFFAOYSA-P

Synonyms: 1,3-DAP; 1,3-Diaminopropane; 1,3-diaminopropane; Propane-1,3-diamine; Trimethylenediamine; propane-1,3-bis(aminium); propane-1,3-diamine; propane-1,3-diaminium

KEGG C00986; MetaCyc CPD-313; ChEBI 57484; BiGG 13dampp

Formed in:
- H2O + O2 + Spermidine => H2O2 + 4-Aminobutanal + 1,3-Propanediamine (rxn01401, EC 1.5.3.14, 1.5.99.6)
- Putrescine + Spermidine <=> 1,3-Propanediamine + Homospermidine (rxn01405, EC 2.5.1.44, 2.5.1.45)
- H2O + Spermidine + A <=> 4-Aminobutanal + 1,3-Propanediamine + AH2 (rxn06061, EC 1.5.99.6)
- Spermidine + [enzyme]-lysine <=> 1,3-Propanediamine + [eIF5A-precursor]-deoxyhypusine (rxn06900, EC 2.5.1.46)
- [enzyme]-lysine + Dehydrospermidine <=> 1,3-Propanediamine + N-(4-Aminobutylidene)-[enzyme]-lysine (rxn07310, EC 2.5.1.46)
- H+ + L-2,4-Diaminobutyrate => CO2 + 1,3-Propanediamine (rxn07465, EC 4.1.1.86)
- H2O [inside] + Spermidine [inside] + Ubiquinone-6 [outside] => 4-Aminobutanal [inside] + 1,3-Propanediamine [inside] + Ubiquinol-6 [outside] (rxn09414)
- Spermidine [inside] + Ubiquinone-9 [outside] => 1,3-Propanediamine [inside] + Ubiquinol-6 [outside] (rxn12898)
- H2O + O2 + N8-Acetylspermidine => H2O2 + 1,3-Propanediamine + N4-Acetylaminobutanal (rxn15945, EC 1.5.3.15)
- Spermidine + EIF5A-LYSINE <=> 1,3-Propanediamine + CPD-9973 (rxn17644, EC 2.5.1.46)
- H2O + O2 + N1-Acetylspermine => H2O2 + 1,3-Propanediamine + 10-oxo-5,9-diazaundecanal (rxn20938, EC 1.5.3.14)
- Dehydrospermidine + Protein-L-lysine <=> 1,3-Propanediamine + N-4-aminobutylidene-enzyme-lysine (rxn23657)
- H2O + O2 + Spermine => H2O2 + 1,3-Propanediamine + 1-(3-aminopropyl)-4-aminobutanal (rxn24156, EC 1.5.3.14)
- H2O + Spermidine + Acceptor <=> 4-Aminobutanal + 1,3-Propanediamine + Donor-H2 (rxn27209, EC 1.5.99.6)
- Dehydrospermidine + BCCP-monomers <=> 1,3-Propanediamine + N-4-aminobutylidene-enzyme-lysine (rxn42141)
- H2O + Spermidine + Sulfur-Acceptors <=> 2 H+ + 4-Aminobutanal + 1,3-Propanediamine + Donor-H2 (rxn48897)
- H2O + O2 + N1-Acetylspermidine => H2O2 + 1,3-Propanediamine + N4-Acetylaminobutanal (rxn49714)
- Spermidine + Sulfur-Acceptors <=> 3 H+ + 1,3-Propanediamine + 1-Pyrroline + Donor-H2 (rxn50166)
- Spermidine + [eIF5A protein]-L-lysine <=> 1,3-Propanediamine + [eIF5A protein]-deoxyhypusine (rxn50169)
- Dehydrospermidine + [deoxyhypusine synthase]-L-lysine <=> 1,3-Propanediamine + [deoxyhypusine synthase]-N-(4-aminobutylidene)-L-lysine (rxn53397)
Consumed in:
- H2O + O2 + 1,3-Propanediamine => NH3 + H2O2 + 3-Aminopropanal (rxn02250, EC 1.4.3.21, 1.4.3.22)
- 1,3-Propanediamine + S-Adenosylmethioninamine => 2 H+ + 5-Methylthioadenosine + Bis(3-aminopropyl)amine (rxn02343, EC 2.5.1.23)
- H2O + O2 + 1,3-Propanediamine <=> NH3 + H2O2 + H+ + 3-aminopropanaldehyde (rxn13786)
- 4-Aminobutanal + 1,3-Propanediamine + FADH2 => H2O + FAD + Spermidine (rxn13906)
- NADPH + H+ + L-Aspartate4-semialdehyde + 1,3-Propanediamine => H2O + NADP + Carboxynorspermidine (rxn15948, EC 1.5.1.-, 1.5.1.43)
- NADPH + O2 + 1,3-Propanediamine => H2O + NADP + N4-hydroxy-1-aminopropane (rxn24203, EC 1.14.13.M65)
- 1,3-Propanediamine <=> 4 H+ + pyrazolidine (rxn24295)
- 1,3-Propanediamine + Acceptor <=> 2 H+ + Donor-H2 + pyrazolidine (rxn43398)
- Acetyl-CoA + 1,3-Propanediamine <=> CoA + H+ + N-(3-aminopropyl)acetamide (rxn45674)
- 4-Aminobutanal + 1,3-Propanediamine => H2O + Dehydrospermidine (rxn58913)